Automatic matches of the figure's words to Homo sapiens gene names (unchecked): MMP9, MMP2, APP, MTX1, NFKBIA, NFKB1, RELA, SYT1, GORASP1, WNK1, CD40, ARHGEF7, ASCC1, H3P40, NFKB2

Caption: Schematic illustration of the formation of pH- and redox-responsive, methotrexate-loaded, APP-derived micelles via self-assembly in aqueous solution. Also depicted is the ability of these micelles to induce ROS production and act via the NF-κB signaling pathway to inhibit tumor growth and metastasis. aAPP, cis-aconityl APP; APP, trisodium L-ascorbyl 2-phosphate 6-palmitate; MMP, matrix metalloproteinase; MTX, methotrexate; ROS, reactive oxygen species; ss, disulfide bond.
Paper: Dual-responsive, Methotrexate-loaded, Ascorbic acid-derived Micelles Exert Anti-tumor and Anti-metastatic Effects by Inhibiting NF-κB Signaling in an Orthotopic Mouse Model of Human Choriocarcinoma. Lili Wei, et al. Theranostics. 2019;9(15):4354-4374. PMC6599650, SF1
Pathway figure: Schematic illustration of the formation of pH- and redox-responsive, methotrexate-loaded, APP-derived micelles via self-assembly in aqueous solution
